Automatic matches of the figure's words to Homo sapiens gene names (unchecked): MTOR, CNTF, IGF1, EGF, PTEN

Caption: This figure illustrates how activity from the mTOR signaling pathway contributes to axon regeneration in the selected examples of retinal nerve damage (a) and spinal cord injury (b,c): (a) Concerning retinal nerve regeneration, mTOR activity enhances axon elongation and survival leading to functional regeneration. Signals that upregulate mTOR activity like PTEN inhibition, siRTP801, Pam3Cys (pro-inflammatory signal), CNTF (ciliary neurotrophic factor) or IGF-1 lead to axon recovery. TOR-independent axon recovery exists however as rapamycin-treated PTEN-deleted neurons and Pam3Cys untreated neurons still showed recovery. (b) For spinal cord injuries, mTORC1 activity in astrocytes hinders neuronal recovery with the formation of glial scars (gliosis). Growth factors like EGF (epidermal growth factor) can activate mTORC1. (c) On the contrary, mTORC1 signaling in hemisection spinal cord injuries promotes growth and functional regeneration.
Paper: mTOR Signaling at the Crossroad between Metazoan Regeneration and Human Diseases. Yasmine Lund-Ricard, et al. Int J Mol Sci. 2020 Apr;21(8):2718. PMC7216262, F3
Pathway figure: mTOR Signaling at the Crossroad between Metazoan Regeneration and Human Diseases
